Regulon: PdxQ3 regulon
Species: Ralstonia eutropha H16
Database: RegPrecise 3
Biological process: Metabolite transport; Pyridoxine/pyridoxal homeostasis
Regulator family: GntR/MocR
Regulator locus tag: H16_B1957
Regulog: PdxQ3 - Ralstonia
Regulator type: Transcription factor
Size: 2 genes in 1 operons
Method: comparative genomics reconstruction; positions are relative to the first gene's start codon

Regulated operons:
Operon PF01810-PF03992
  Site: TTTGTATC-(1)-AGAACAAT-(6)-CGTGTATC at -82 (score 11)
  PF01810 (H16_B1958): Lysine-type exporter protein (LYSE/YGGA)
  PF03992 (H16_B1959): Antibiotic biosynthesis monooxygenase DUF4188
